# type 4 fimbrial biogenesis protein PilE (pilE, PA4556)

Organism: Pseudomonas aeruginosa PAO1
Location: Unknown
General function: type IV pilus-dependent motility, type IV pilus biogenesis, pilus assembly